Acetyl-CoA biosynthesis in Bacillus subtilis (strain 168)

Class: Metabolic intermediate biosynthesis

Sub-pathway: acetyl-CoA from acetate
Step 1 of 2: Acetate kinase, gene ackA (BSU29470), UniProt P37877, EC 2.7.2.1
  acetate + ATP = acetyl phosphate + ADP [RHEA:11352] PMID:8226682
  Cofactors: Mg(2+), Mn(2+)
  Regulation: Induced by glucose excess, the induction may be mediated by CcpA transcriptional regulator.
  Location: Cytoplasm
  Evidence for the pathway: by sequence model
Step 2 of 2: Phosphate acetyltransferase, gene pta (BSU37660), UniProt P39646, EC 2.3.1.8
  acetyl-CoA + phosphate = acetyl phosphate + CoA [RHEA:19521]
  Location: Cytoplasm
